3-(4-bromophenyl)-2-(ethylsulfonyl)-6-methylquinoxaline-1,4-dioxide
Homo sapiens, Comparative Toxicogenomics Database, MeSH C528740

3-(4-bromophenyl)-2-(ethylsulfonyl)-6-methylquinoxaline-1,4-dioxide results in decreased phosphorylation of protein:
- EIF4EBP1, MTOR (PMID 20524035)

Interactions in context:
- 3-(4-bromophenyl)-2-(ethylsulfonyl)-6-methylquinoxaline-1,4-dioxide promotes the reaction [EIF4EBP1 protein binds to EIF4E protein] (PMID 20524035)
- 3-(4-bromophenyl)-2-(ethylsulfonyl)-6-methylquinoxaline-1,4-dioxide inhibits the reaction [benzyloxycarbonylleucyl-leucyl-leucine aldehyde promotes the reaction [Oxygen deficiency results in increased expression of HIF1A protein]] (PMID 20524035)
- 3-(4-bromophenyl)-2-(ethylsulfonyl)-6-methylquinoxaline-1,4-dioxide inhibits the reaction [Oxygen deficiency results in increased expression of HIF1A protein] (PMID 20524035)
- 3-(4-bromophenyl)-2-(ethylsulfonyl)-6-methylquinoxaline-1,4-dioxide inhibits the reaction [Oxygen deficiency results in increased expression of VEGFA mRNA] (PMID 20524035)
- 3-(4-bromophenyl)-2-(ethylsulfonyl)-6-methylquinoxaline-1,4-dioxide inhibits the reaction [Oxygen deficiency results in increased expression of VEGFA protein] (PMID 20524035)
